Pathway figure: Beta-cell insulin receptor deficiency during in utero development induces an islet compensatory overgrowth response
Paper: β-cell insulin receptor deficiency during in utero development induces an islet compensatory overgrowth response. Mark Trinder, et al. Oncotarget. 2016 Jul 19;7(29):44927-44940. PMC5216695, F7
Text mining of the figure suggests these Homo sapiens genes: IGF2, VEGFA, IGF1R

Caption: A. The loss of insulin receptor (IR) expression on pancreatic β-cells during 2nd transition of the pancreatic development results in enhanced secretion of insulin growth factor-2 (Igf-2). B. Autocrine/paracrine activation of the insulin growth factor-1 receptor (Igf-1r) on pancreatic β-cell by Igf-2 promotes Akt phosphorylation, leading to: (1) suppressed phospho-p53 (S15) activation that prevents β-cell apoptosis, and (2) increased secretion of vascular endothelial growth factor-a (Vegf-a) through the Akt/HIF-1/Vegf-a signaling pathway in β-cells []. C. Together, Vegf-a-mediated hyper islet vascularization and upregulated Akt activity promotes exaggerated β-cell replication and cell survival, leading to an expanded β-cell population within the pancreas of MIP-βIRKO animals.
